Related mechanism by which p21 regulates the tumor immune microenvironment
The roles of cell cycle proteins in regulating the tumor immune microenvironment. Qingbo Zhu, et al. Genes Dis. 2026 Jan;13(1). PMC12528906, F6

The related mechanism by which p21 regulates the tumor immune microenvironment. (A) Knockdown of lincRNA-p21 in TAMs may promote the activation of MDM2 to antagonize p53 expression and thus activate the NF-κB and STAT3 signaling pathways. The polarization of macrophages toward the M1 phenotype is promoted, and these macrophages then produce TNF-α to kill tumor cells and play an antitumor role. (B) High expression of p21 in normal cells during the cell cycle causes Rb to be hypophosphorylated after stress exposure, allowing it to bind to SMAD and STAT TFs, which produces SASP factors. Up-regulated CXCL14 attracts macrophages for immune surveillance. Normalizing p21 expression within four days restores the cell cycle, but sustained high p21 levels lead to elimination by M1 macrophages and CTLs, reducing the risk of malignant transformation in stressed cells. (C) p21 defects in tumor cells can stimulate CAFs to secrete factors that activate STAT3 signaling, which binds to HIF-1α to up-regulate LH2 expression in tumor cells. LH2 induces a transition in the main types of collagen crosslinking to high Hylald-derived collagen crosslinks and low Lysald-derived collagen crosslinks, qualitatively affecting fibrous and interstitial tissues in tumors and thereby enhancing tumor invasion

Text mining of the figure suggests these Homo sapiens genes: STAT3, MDM2, TAM, CXCL14
